# Pyridoxine 5'-phosphate synthase (gene PDXJ, UniProt A7I3Y5, HMDBP12825); also called PNP synthase

Organism: Campylobacter hominis ATCC BAA-381
EC: 2.6.99.2
Specific function: Catalyzes the complicated ring closure reaction between the two acyclic compounds 1-deoxy-D-xylulose-5-phosphate (DXP) and 3-amino-2-oxopropyl phosphate (1-amino-acetone-3-phosphate or AAP) to form pyridoxine 5'-phosphate (PNP) and inorganic phosphate.
Domains: PdxJ (PF03740)

## Pathways
Biosynthesis of cofactors (map01240); pyridoxine 5'-phosphate biosynthesis; Vitamin B6 metabolism (map00750)

## Associated metabolites
D-Erythrose

## Gene Ontology
Biological process: pyridoxine biosynthetic process
Cellular component: cytoplasm
Molecular function: pyridoxine 5'-phosphate synthase activity